Utrophin complex
Mus musculus, CORUM

Synonyms: Sntb1-Utrn complex
Cell line: skeletal muscle
Purification: coimmunoprecipitation
Reference: PMID 9214383

Subunits (2):
- Sntb1 (syntrophin, basic 1): Beta-1-syntrophin
- Utrn (utrophin): Utrophin
